MNXR186752: reaction in the MetaNetX namespace

Reaction: coprostanol + Acceptor = a reduced two electron carrier + 5alpha-cholestan-3-one
Not balanced or not checked.
EC numbers: 1.3.99

The same reaction in each source database:
- MetaCyc RXN-19520: coprostanol + an oxidized electron carrier <= coprostanone + a reduced two electron carrier
- ModelSEED rxn46227: Acceptor + 5beta-cholestan-3beta-ol = 5alpha-Cholestan-3-one + Donor-H2
